MNXR152124: HnRNP arginine N methyltransferase

Reaction: S-adenosyl-L-homocysteine (MNXM1102167) + N pai Methyl L histidine (MNXM739683) = L-histidine (MNXM1107769) + S-adenosyl-L-methionine (MNXM1363767)
Not balanced or not checked.
EC numbers: 2.1.1.-

The same reaction in each source database:
- BiGG ARMT (HnRNP arginine N methyltransferase): S-Adenosyl-L-homocysteine + H+ + N pai  Methyl L histidine C7H11N3O2 = S-Adenosyl-L-methionine + L-Histidine
